Protoporphyrin-IX biosynthesis in Staphylococcus haemolyticus (strain JCSC1435)

Class: Porphyrin-containing compound metabolism

Sub-pathway: 5-aminolevulinate from L-glutamyl-tRNA(Glu)
Step 1 of 2: Glutamyl-tRNA reductase, gene hemA (SH1255), UniProt Q4L711, EC 1.2.1.70
  (S)-4-amino-5-oxopentanoate + tRNA(Glu) + NADP(+) = L-glutamyl-tRNA(Glu) + NADPH + H(+) [RHEA:12344]
  Evidence for the pathway: by sequence model
Step 2 of 2: Glutamate-1-semialdehyde 2,1-aminomutase 1, gene hemL1 (SH1097), UniProt Q4L7G9, EC 5.4.3.8
  (S)-4-amino-5-oxopentanoate = 5-aminolevulinate [RHEA:14265]
  Cofactors: pyridoxal 5'-phosphate
  Location: Cytoplasm
  Evidence for the pathway: by sequence model
Step 2 of 2: Glutamate-1-semialdehyde 2,1-aminomutase 2, gene hemL2 (SH1260), UniProt Q4L706, EC 5.4.3.8
  (S)-4-amino-5-oxopentanoate = 5-aminolevulinate [RHEA:14265]
  Cofactors: pyridoxal 5'-phosphate
  Location: Cytoplasm
  Evidence for the pathway: by sequence model

Sub-pathway: coproporphyrinogen-III from 5-aminolevulinate
Step 2 of 4: Porphobilinogen deaminase, gene hemC (SH1257), UniProt Q4L709, EC 2.5.1.61
  4 porphobilinogen + H2O = hydroxymethylbilane + 4 NH4(+) [RHEA:13185]
  Cofactors: dipyrromethane
  Function: Tetrapolymerization of the monopyrrole PBG into the hydroxymethylbilane pre-uroporphyrinogen in several discrete steps.
  Evidence for the pathway: by sequence model
Step 4 of 4: Uroporphyrinogen decarboxylase, gene hemE (SH1128), UniProt Q4L7D8, EC 4.1.1.37
  uroporphyrinogen III + 4 H(+) = coproporphyrinogen III + 4 CO2 [RHEA:19865]
  Location: Cytoplasm
  Evidence for the pathway: by sequence model
